heme degradation IV

Organisms with evidence: Escherichia coli O157:H7
Source: MetaCyc

Reaction steps:
1. protoheme + hydrogen peroxide + 2 oxygen + 2 H+ + an oxidized unknown electron carrier => hematinate + tripyrrole + 2 carbon monoxide + Fe3+ + a reduced unknown electron carrier (RXN-17522)
   enzyme: heme oxygenase (hematinate-forming) [Escherichia coli], encoded by chuS (Q8X5N8)

Genes (1): chuS

Identifier: PWY-7843
Pathway class: Heme Degradation
Expected taxonomic range: Bacteria
